Caption: Graphic description of the HBP showing the position of GNPDAs. Glucose, a key player in the metabolic pathways, is transported into the cell and then phosphorylated by hexokinase (1). It is then isomerized into Fru6P and follows the glycolytic pathway until pyruvate. GlcN6P, a significant metabolite, is synthesized from Fru6P and glutamine (Gln) by GFAT (Glutamine-fructose-6-phosphate transaminase or glucosamine-6-phosphate synthase) (2) or from NH4+ instead of Gln by the reverse reaction of GNPDA (3). GNPDA activity is a crucial part of the HBP, and the catabolic direction of this reaction is favored. GlcN6P is acetylated from Acetyl-CoA to form GlcNAc6P, the allosteric activator of GNPDA, by the enzyme Glucosamine-Phosphate N-Acetyltransferase 1 (4). Deacetylation can occur according to a reverse reaction or be driven by the enzyme N-acetylglucosamine-6-phosphate deacetylase (5). Phosphoacetylglucosamine mutase isomerizes GlcNAc6P into GlcNAc1P (6). Next, the UDP-N-acetyl hexosamine pyrophosphorylase produces UDP-GlcNAc from UTP and GlcNAc-1P (7). O-GlcNAc transferase (OGT) transfers the O-GlcNAc moiety to specific serine/threonine residues of diverse proteins (8). Finally, the enzyme Protein-O-GlcNAc hydrolase (OGA) removes GlcNAc from the modified protein (9). GlcNAc can be phosphorylated from ATP by a kinase to regenerate GlcNAc-1P. The fate of this metabolite depends on several conditions, such as the requirements of hyaluronan synthesis [1,7]. It can be recycled back into UDP-GlcNAc or to GlcN6P; then, GNPDA (3) can use the carbon in glycolysis and the ammonium in other biosynthetic pathways
Paper: The Possible Roles of Glucosamine-6-Phosphate Deaminases in Ammonium Metabolism in Cancer. Roberto Lara-Lemus, et al. Int J Mol Sci. 2024 Nov;25(22). PMC11593775, F1
Pathway figure: Graphic description of the HBP showing the position of GNPDAs
